Pathway: AMP biosynthesis via de novo pathway
Organism: Staphylococcus epidermidis (strain ATCC 35984 / DSM 28319 / BCRC 17069 / CCUG 31568 / BM 3577 / RP62A)

Class: Purine metabolism

Sub-pathway: AMP from IMP
Step 1 of 2: Adenylosuccinate synthetase, gene purA (SERP2536), UniProt Q5HK16, EC 6.3.4.4
  IMP + L-aspartate + GTP = N(6)-(1,2-dicarboxyethyl)-AMP + GDP + phosphate + 2 H(+) [RHEA:15753]
  Cofactors: Mg(2+)
  Location: Cytoplasm
  Function: Plays an important role in the de novo pathway of purine nucleotide biosynthesis. Catalyzes the first committed step in the biosynthesis of AMP from IMP.
  Evidence for the pathway: by sequence model
Step 2 of 2: Adenylosuccinate lyase, gene purB (SERP1446), UniProt Q5HN26, EC 4.3.2.2
  N(6)-(1,2-dicarboxyethyl)-AMP => fumarate + AMP [RHEA:16853]
  (2S)-2-[5-amino-1-(5-phospho-beta-D-ribosyl)imidazole-4-carboxamido]succinate => 5-amino-1-(5-phospho-beta-D-ribosyl)imidazole-4-carboxamide + fumarate [RHEA:23920]
  Function: Catalyzes two reactions in de novo purine nucleotide biosynthesis. Catalyzes the breakdown of 5-aminoimidazole- (N-succinylocarboxamide) ribotide (SAICAR or 2-[5-amino-1-(5-phospho-beta-D-ribosyl)imidazole-4-carboxamido]succinate) to 5-aminoimidazole-4-carboxamide ribotide (AICAR or 5-amino-1-(5-phospho-beta-D-ribosyl)imidazole-4-carboxamide) and fumarate, and of adenylosuccinate (ADS or N(6)-(1,2-dicarboxyethyl)-AMP) to adenosine monophosphate (AMP) and fumarate.
